MNXR187709: limonoid glucosyltransferase

Reaction: UDP (MNXM1102128) = UDP-alpha-D-glucose (MNXM1364019) + limonin (MNXM732269) + H2O (WATER)
Not balanced or not checked.
Compounds:
- UDP (MNXM1102128; chebi:58223), C9H11N2O12P2, charge -3, SMILES O=C1C=CN([C@@H]2O[C@H](COP(=O)([O-])OP(=O)([O-])[O-])[C@@H](O)[C@H]2O)C(=O)N1
- UDP-alpha-D-glucose (MNXM1364019; chebi:58885), C15H22N2O17P2, charge -2, SMILES O=C1C=CN([C@@H]2O[C@H](COP(=O)([O-])OP(=O)([O-])O[C@H]3O[C@H](CO)[C@@H](O)[C@H](O)[C@H]3O)[C@@H](O)[C@H]2O)C(=O)N1
- limonin (MNXM732269; chebi:16226), C26H30O8, charge 0, SMILES CC1(C)O[C@H]2CC(=O)OC[C@]23[C@H]2CC[C@@]4(C)[C@H](C5=COC=C5)OC(=O)[C@H]5O[C@]54[C@]2(C)C(=O)C[C@@H]13
- H2O (WATER; mnx:WATER), H2O, charge 0, SMILES [H]O[H]
EC numbers: 2.4.1.210 (limonoid glucosyltransferase)

The same reaction in each source database:
- ModelSEED rxn47909: H2O + UDP-glucose + Evodin = UDP + H+
